Ortholog: RalA-binding protein 1
KEGG ortholog K08773
Symbol: RALBP1

[Pathways]
- Ras signaling pathway (map04014)
- Pathways in cancer (map05200)
- Pancreatic cancer (map05212)

[Functional classification]
- KEGG Orthology (KO) > Brite Hierarchies > Protein families: genetic information processing > Membrane trafficking
- Membrane trafficking > Others > Rho GTPase associated proteins > Rho GTPase-activating proteins

[Genes in model organisms]
- Homo sapiens (human): RALBP1
- Mus musculus (house mouse): Ralbp1
- Drosophila melanogaster (fruit fly): Rlip
- Caenorhabditis elegans (nematode): rlbp-1
- Rattus norvegicus (rat): Ralbp1
- Danio rerio (zebrafish): ralbp1
- Schizosaccharomyces pombe (fission yeast): rga2

[Cross-references]
- GO: 0005096 0017160 0048365

[References]
- Jullien-Flores V et al. Bridging Ral GTPase to Rho pathways. RLIP76, a Ral effector with CDC42/Rac GTPase-activating protein activity. J Biol Chem 270:22473-7 (1995) PMID:7673236
- Vatsyayan R et al. RLIP76: a versatile transporter and an emerging target for cancer therapy. Biochem Pharmacol 79:1699-705 (2010) doi:10.1016/j.bcp.2010.01.016
